NGFR
Organism: Homo sapiens

Complexes listed under this subunit:
RIPK2, NGFR [PDB; PDB:2n83]
NGFR x2 [PDB; PDB:2n97, PDB:5zgg]
NGF-p75 complex: NGF, NGFR [CORUM, Compleat; PMID 15131306]
Neurotrophin-3-p75 complex: NGFR, NTF3 [CORUM, Compleat; PMID 18596692]
LINGO1-RTN4R-NGFR complex: NGFR, LINGO1, RTN4R [CORUM, Compleat; PMID 14966521]